superpathway of trimethylamine degradation (MetaCyc pathway)

7 reactions in ModelSEED biochemistry, ordered through shared intermediates.

1. NADH + O2 + (CH3)3N => H2O + NAD + (CH3)3NO
  N,N,N-trimethylamine,NADPH:oxygen oxidoreductase (N-oxide-forming), rxn03899; EC 1.14.13.148, 1.14.13.8
2. H+ + (CH3)3NO => Formaldehyde + (CH3)2NH
  Trimethylamine-N-oxide formaldehyde-lyase, rxn01818; EC 4.1.2.32
3. NADPH + O2 + H+ + (CH3)2NH => H2O + NADP + Formaldehyde + Methanamine
  dimethylamine monooxygenase (formaldehyde-forming), rxn23235; EC 1.14.13.-, 1.14.13.238
4. ATP + L-Glutamate + Methanamine <=> ADP + Phosphate + H+ + N5-Methyl-L-glutamine
  L-Glutamate:methylamine ligase (ADP-forming), rxn01159; EC 6.3.4.12
5. H2O + N5-Methyl-L-glutamine <=> NH3 + N-Methyl-L-glutamate
  N-methyl-L-glutamate synthase, rxn23236; EC 2.1.1.21
6. H2O + N-Methyl-L-glutamate + Acceptor <=> L-Glutamate + Formaldehyde + Donor-H2
  N-methyl-L-glutamate:acceptor oxidoreductase (demethylating), rxn20200; EC 1.5.99.5
7. NADPH + O2 + (CH3)3N => H2O + NADP + (CH3)3NO
  N,N,N-trimethylamine,NADPH:oxygen oxidoreductase (N-oxide-forming), rxn39508; EC 1.14.13.148

Classes: Amine and Polyamine Degradation; Degradation/Utilization/Assimilation

Contains: methylamine degradation II; trimethylamine degradation